EC 1.2.1.7: benzaldehyde dehydrogenase (NADP(+))

Reaction catalysed:
- benzaldehyde + NADP(+) + H2O = benzoate + NADPH + 2 H(+)
Class: Oxidoreductases (EC 1.-.-.-) > Acting on the aldehyde or oxo group of donors (EC 1.2.-.-) > With NAD(+) or NADP(+) as acceptor (EC 1.2.1.-)
Rhea reactions: benzaldehyde + NADP(+) + H2O = benzoate + NADPH + 2 H(+) (RHEA:21660)
Pathways recorded on its proteins:
- Alcohol metabolism; ethanol degradation; acetate from ethanol (4)
- Aromatic compound metabolism; (R)-mandelate degradation; benzoate from (R)-mandelate (1)

Swiss-Prot proteins (10 in 6 organisms):
- Bos taurus (Bovine): ALDH3A1 (P30907), ALDH3B1 (Q1JPA0)
- Canis lupus familiaris (Dog) (Canis familiaris): ALDH3A1 (A3RF36)
- Homo sapiens (Human): ALDH3A1 (P30838), ALDH3B1 (P43353)
- Mus musculus (Mouse): Aldh3a1 (P47739), Aldh3b1 (Q80VQ0)
- Pseudomonas putida (Arthrobacter siderocapsulatus): mdlD (Q84DC3)
- Rattus norvegicus (Rat): Aldh3a1 (P11883), Aldh3b1 (Q5XI42)
